Reaction: S-Adenosyl-L-methionine + Avermectin B1b aglycone <-> S-Adenosyl-L-homocysteine + Avermectin A1b aglycone (SABIO-RK)
Pathways: Biosynthesis of 12-, 14- and 16-membered macrolides; Biosynthesis of secondary metabolites; Metabolic pathways
KEGG Reaction: R06479